# Tetracycline (PW124338)

Organism: Homo sapiens
Category: Drug Action

## Summary
Tetracycline is a broad spectrum polyketide antibiotic produced by the Streptomyces genus of Actinobacteria. It exerts a bacteriostatic effect on bacteria by binding reversible to the bacterial 30S ribosomal subunit and blocking incoming aminoacyl tRNA from binding to the ribosome acceptor site. It also binds to some extent to the bacterial 50S ribosomal subunit and may alter the cytoplasmic membrane causing intracellular components to leak from bacterial cells. This drug is used to Used to treat bacterial infections such as Rocky Mountain spotted fever, typhus fever, tick fevers, Q fever, rickettsialpox and Brill-Zinsser disease. May be used to treat infections caused by Chlamydiae spp., B. burgdorferi (Lyme disease), and upper respiratory infections caused by typical (S. pneumoniae, H. influenzae, and M. catarrhalis) and atypical organisms (C. pneumoniae, M. pneumoniae, L. pneumophila). May also be used to treat acne. Tetracycline may be an alternative drug for people who are allergic to penicillin.

## Compounds and other labels in the diagram
Bacterial Ribosome; Elongation; Protein; Tetracycline

## References
PMID 29126136, PMID 26989065